Automatic matches of the figure's words to Homo sapiens gene names (unchecked): APOA1, STARD3, NPC1, PDZK1
Automatic matches of the figure's words to Mus musculus gene names (unchecked): Apoa1, Apo, Stard3, Npc1, Pdzk1, Src

Caption: The interplay of common cholesterol efflux factors and their relationship with selected chemotherapeutic agents. Cholesterol (C) can be effluxed from the cell via a variety of mechanisms including passive diffusion, SR-B1-facilitated diffusion, ABCA1 active reflux, and ABCG1-mediated efflux. Apo AI together with ABCA1 provides the rate-limiting step of RCT, with ABCG1 assisting in HDL lipidation. Both ABCA1 and ABCG1 are regulated by miR-33a. SR-B1 is able to bind HDL molecules and remove cholesterol esters from the HDL molecule for intracellular transport. Downstream effects of SR-B1 activity shows enhanced cellular proliferation and migration through MAPK and PI3K/Akt pathways, with the latter being shown to downregulate the mTORC1 pathway. Cholesterol movement involving cellular endosomes has been shown to be regulated by STARD3 and NPC1. STARD3 complexes with VAP on the ER to allow for cholesterol movement from the ER into the endosome, and has been shown to further move this cholesterol into the mitochondria for steroidogenesis. NPC1 mediates cholesterol efflux from the endosome, and has been shown to upregulate the mTORC1 pathway in the process. ASM, coded for by the SMPD1 gene, is found on HDL molecules, the plasma membrane, and cellular endosomes. ASM serves to convert sphingomyelin (S), formed in part by cholesterol, into phosphorylcholine (Phc) and ceramide (Cer).
Paper: Connecting Cholesterol Efflux Factors to Lung Cancer Biology and Therapeutics. Maria Maslyanko, et al. Int J Mol Sci. 2021 Jul;22(13):7209. PMC8268178, F1
Pathway figure: Connecting Cholesterol Efflux Factors to Lung Cancer Biology and Therapeutics
